Category: Interleukin-2 (IL-2)
Organism: Homo sapiens
Source: NetPath pathway

Members (85):
1. AKT1, ATF2, BAD, BCL2, CBL, CCNE1, CDK2, CHUK, CISH, CREB1, CRK, CRKL, EIF3B, EIF4E, EIF4EBP1, ELK1, ETS1, ETS2, FOXO3, FYN, GAB2, GRB2, HSP90AA1, IL15, IL2, IL2RA, IL2RB, IL2RG, IRS1, IRS2, ITM2B, JAK1, JAK2, JAK3, JUN, KRAS, LCK, LYN, MAP2K1, MAP2K2, MAPK1, MAPK14, MAPK3, MAPK8, MAPK9, MAPKAPK2, MKNK1, MTOR, NFKB1, NMI
2. NR3C1, PIK3CA, PIK3CB, PIK3CD, PIK3CG, PIK3R1, PIK3R2, PIK3R3, PLCB1, PRKCZ, PTK2B, PTPN11, PTPN6, RAF1, RELA, RPS6, RPS6KB1, SGK1, SHB, SHC1, SOCS1, SOCS3, SOS1, STAM, STAM2, STAT1, STAT3, STAT4, STAT5A, STAT5B, SYK, TERT, VAV1, VIL1, YBX1